MNXR134728: reaction in the MetaNetX namespace

Reaction: Elloramycin A = tetracenomycin F1
Not balanced or not checked.

The same reaction in each source database:
- ModelSEED rxn04540: Tetracenomycin F1 = Elloramycin A
